A KEGG module

## Reaction steps
1. 1D-myo-Inositol 1,3,4-trisphosphate => 1D-myo-Inositol 1,3,4,6-tetrakisphosphate. ATP + 1D-myo-Inositol 1,3,4-trisphosphate <=> ADP + 1D-myo-Inositol 1,3,4,6-tetrakisphosphate (R03429, EC 2.7.1.159); catalysed by inositol-1,3,4-trisphosphate 5/6-kinase / inositol-tetrakisphosphate 1-kinase (ITPK1, K00913), inositol-1,3,4-trisphosphate 5/6-kinase (ITPK4, K01765). Genes: human ITPK1; Arabidopsis AT4G08170, AT4G33770, ITPK1, ITPK4.
2. 1D-myo-Inositol 1,3,4,6-tetrakisphosphate => 1D-myo-Inositol 1,3,4,5,6-pentakisphosphate. ATP + 1D-myo-Inositol 1,3,4,6-tetrakisphosphate <=> ADP + 1D-myo-Inositol 1,3,4,5,6-pentakisphosphate (R03478, EC 2.7.1.140); catalysed by inositol-polyphosphate multikinase (IPMK, IPK2, K00915). Genes: human IPMK; budding yeast ARG82; Arabidopsis IPK2a, IPK2BETA.
3. 1D-myo-Inositol 1,3,4,5,6-pentakisphosphate => Phytic acid. Phytic acid + ADP <=> 1D-myo-Inositol 1,3,4,5,6-pentakisphosphate + ATP (R05202, EC 2.7.1.158); catalysed by inositol-pentakisphosphate 2-kinase (IPPK, K10572). Genes: human IPPK; Arabidopsis AT1G22100, AT1G58643, AT1G58936, AT1G59312, IPK1.

## Required orthologs, block by block
1. inositol-1,3,4-trisphosphate 5/6-kinase / inositol-tetrakisphosphate 1-kinase (ITPK1, K00913) or inositol-1,3,4-trisphosphate 5/6-kinase (ITPK4, K01765)
2. inositol-polyphosphate multikinase (IPMK, IPK2, K00915)
3. inositol-pentakisphosphate 2-kinase (IPPK, K10572)

## Logical definition
(K00913,K01765) K00915 K10572

## Organisms with the complete set
- 777 genomes: Animals 616, Plants 155, Protists 6
- Including Homo sapiens (human), Mus musculus (house mouse), Arabidopsis thaliana (thale cress)

The module described above: Inositol phosphate metabolism, Ins(1,3,4)P3 => phytate
KEGG module M00132
Class: Pathway modules > Carbohydrate metabolism > Other carbohydrate metabolism

## Pathways
- Inositol phosphate metabolism (map00562)
- Metabolic pathways (map01100)
